alcohol O-acetyltransferase
KEGG ortholog K00664
Symbol: ATF
EC: 2.3.1.84

Reactions catalysed
- Acetyl-CoA + Alcohol <=> CoA + Acetic ester (R00627)

Functional classification
- KEGG Orthology (KO) > Not Included in Pathway or Brite > Unclassified: metabolism > Enzymes with EC numbers
- Enzymes > 2. Transferases > 2.3  Acyltransferases > 2.3.1  Transferring groups other than aminoacyl groups > 2.3.1.84  alcohol O-acetyltransferase

Genes in model organisms
- Saccharomyces cerevisiae (budding yeast): ATF2, ATF1

Cross-references
- GO: 0004026

References
- Verstrepen KJ et al. Expression levels of the yeast alcohol acetyltransferase genes ATF1, Lg-ATF1, and ATF2 control the formation of a broad range of volatile esters. Appl Environ Microbiol 69:5228-37 (2003) doi:10.1128/AEM.69.9.5228-5237.2003
- Kruis AJ et al. Ethyl acetate production by the elusive alcohol acetyltransferase from yeast. Metab Eng 41:92-101 (2017) doi:10.1016/j.ymben.2017.03.004
